Curated chemical-gene interactions, Comparative Toxicogenomics Database
Organism: Callinectes sapidus

Interactions in context:
- GSTP1 protein affects the metabolism of the compound (PMID 3592675)
- GSTP2 protein affects the metabolism of the compound (PMID 3592675)

Compound: 4-nitrobenzyl chloride (MeSH C027562)
